Slc4a10 (MGI:MGI:2150150)
Organism: Mus musculus
Type: Gene Ontology causal activity model

Annotated activities:
- Slc4a10 acts causally upstream of or within locomotory exploration behavior [PMID 18165320]
- Slc4a10 acts causally upstream of or within proton transmembrane transport [PMID 18165320]
- Slc4a10 acts causally upstream of or within brain morphogenesis [PMID 18165320]
- Slc4a10 acts causally upstream of or within regulation of pH [PMID 10993873]
- Slc4a10 acts causally upstream of or within response to light stimulus [PMID 18165320]
- Slc4a10 acts causally upstream of or within multicellular organism growth [PMID 18165320]
- Slc4a10 acts causally upstream of or within regulation of intracellular pH [PMID 18165320]
- Slc4a10 acts causally upstream of or within pyramidal neuron development [PMID 18165320]
- Slc4a10 acts causally upstream of or within glycoprotein biosynthetic process [PMID 14592810]
- Slc4a10 acts causally upstream of or within post-embryonic development [PMID 18165320]
- Slc4a10 has sodium,bicarbonate:chloride antiporter activity [PMID 10993873]
Other statements:
- Slc4a10 (located in CA3 pyramidal cell dendrite) [PMID 18165320]
- Slc4a10 (located in apical dendrite) [PMID 18165320]
- Slc4a10 (located in basal dendrite) [PMID 18165320]
- Slc4a10 (located in basolateral plasma membrane (part of epithelial cell; part of choroid plexus)) [PMID 14592810]
- Slc4a10 (located in basolateral plasma membrane) [PMID 21705333]
- Slc4a10 (located in neuronal cell body) [PMID 18165320]
- Slc4a10 (located in plasma membrane) [PMID 10993873]
- Slc4a10 (located in plasma membrane) [PMID 23500099]